Taurodeoxycholic Acid
Rattus norvegicus, Comparative Toxicogenomics Database, MeSH D013657

Taurodeoxycholic Acid results in decreased activity of protein:
- Cyp7b1 (PMID 12029625)

Taurodeoxycholic Acid results in decreased expression of mRNA:
- Cyp7b1 (PMID 12029625)

Taurodeoxycholic Acid affects the localization of protein:
- Stim1 (PMID 18342630)

Interactions in context:
- [Cyclosporine results in decreased activity of ABCB11 protein] which results in decreased export of Taurodeoxycholic Acid (PMID 20147439)
- [Glyburide results in decreased activity of ABCB11 protein] which results in decreased export of Taurodeoxycholic Acid (PMID 20147439)
- [Troglitazone results in decreased activity of ABCB11 protein] which results in decreased export of Taurodeoxycholic Acid (PMID 20147439)
- Taurodeoxycholic Acid inhibits the reaction [Tunicamycin results in increased expression of GPT protein] (PMID 33527851)
- Taurodeoxycholic Acid inhibits the reaction [Tunicamycin results in increased expression of HSPA5 protein] (PMID 33527851)
- Taurodeoxycholic Acid inhibits the reaction [Tunicamycin results in increased expression of and results in increased activity of PLA2G4A protein] (PMID 33527851)
- Taurodeoxycholic Acid inhibits the reaction [Tunicamycin results in increased expression of and results in increased activity of PTGS2 protein] (PMID 33527851)
- Taurodeoxycholic Acid inhibits the reaction [Tunicamycin results in increased activity of SMPD2 protein] (PMID 33527851)
- STIM1 protein promotes the reaction [Taurodeoxycholic Acid results in increased abundance of Calcium] (PMID 18342630)

Effects on cell and tissue processes:
- [Cholic Acid affects bile acid metabolic process] which results in increased abundance of Taurodeoxycholic Acid, in Jejunum, Gastrointestinal Contents (PMID 35584729)
- [Cholic Acid affects bile acid metabolic process] which results in increased abundance of Taurodeoxycholic Acid, in Ileum, Gastrointestinal Contents (PMID 35584729)
- [Cholic Acid affects bile acid metabolic process] which results in increased abundance of Taurodeoxycholic Acid, in Ileum, Intestinal Mucosa (PMID 35584729)
- [Cholic Acid affects bile acid metabolic process] which results in increased abundance of Taurodeoxycholic Acid, in Portal System, Plasma (PMID 35584729)
- [Isoniazid results in increased bile acid metabolic process] which results in increased abundance of Taurodeoxycholic Acid, in Liver (PMID 32673658)
- [Isoniazid results in increased bile acid metabolic process] which results in increased abundance of Taurodeoxycholic Acid, in Serum (PMID 32673658)
- [Saccharin affects bile acid metabolic process] which results in increased abundance of Taurodeoxycholic Acid, in Plasma (PMID 35588986)
- Vancomycin inhibits the reaction [[Cholic Acid affects bile acid metabolic process] which results in increased abundance of Taurodeoxycholic Acid], in Ileum, Gastrointestinal Contents (PMID 35584729)
- Vancomycin inhibits the reaction [[Cholic Acid affects bile acid metabolic process] which results in increased abundance of Taurodeoxycholic Acid], in Portal System, Plasma (PMID 35584729)
- [Troglitazone results in decreased bile acid secretion] which results in increased abundance of Taurodeoxycholic Acid, in Serum (PMID 29146462)
- Taurodeoxycholic Acid inhibits the reaction [[Tunicamycin affects ceramide metabolic process] which results in increased abundance of Ceramides], in Liver (PMID 33527851)
- Taurodeoxycholic Acid inhibits the reaction [[Tunicamycin affects ceramide metabolic process] which results in increased abundance of Ceramides], in Kidney (PMID 33527851)
- Taurodeoxycholic Acid inhibits the reaction [[Tunicamycin affects creatinine metabolic process] which results in increased abundance of Creatinine], in Serum (PMID 33527851)
- Taurodeoxycholic Acid inhibits the reaction [Tunicamycin results in increased inflammatory response], in Liver (PMID 33527851)
- Taurodeoxycholic Acid inhibits the reaction [[Tunicamycin affects prostaglandin metabolic process] which results in increased abundance of Dinoprostone], in Liver (PMID 33527851)
- Taurodeoxycholic Acid inhibits the reaction [[Tunicamycin affects prostaglandin metabolic process] which results in increased abundance of Dinoprostone], in Kidney (PMID 33527851)
- [Thioacetamide affects regulation of bile acid metabolic process] which results in increased abundance of Taurodeoxycholic Acid, in Serum (PMID 26222700)
- Taurodeoxycholic Acid results in decreased response to endoplasmic reticulum stress (PMID 33527851)
- [colistinmethanesulfonic acid affects taurine metabolic process] which results in decreased abundance of Taurodeoxycholic Acid, in Liver (PMID 35189178)
